Pathway figure: p68/p72-dependent miRNA processing pathways
Paper: MicroRNA in Cancer. Brandi N. Davis-Dusenbery, et al. Genes Cancer. 2010 Nov;1(11):1100-1114. PMC3083114, F2
Candidate Mus musculus genes, from OCR of the figure and alias matching: Drosha, Mir105, Mir206, Mir421, Mir509

Caption: p68/p72-dependent miRNA processing pathways. The RNA helicases p68 and p72 play a critical role in the posttranscriptional regulation of numerous miRNAs in response to cellular signals, including TGF-β stimulation, DNA damage, and estrogen stimulation. The downstream mediators of TGF-β stimulation and DNA damage, the Smads and p53, act to promote miRNA processing. Conversely, when bound to E2, ER-α reduces the processing of a subset of miRNAs. The bottom column indicates miRNAs known to be posttranscriptionally regulated by each pathway. For clarity, DGCR8 and other potential members of the Drosha processing complex are not shown.
